A drug

Properties:
* Formula: C18H18ClNS. HCl
* Exact mass: 351.0615
* Mol weight: 352.32

Efficacy:
* Antipsychotic, Dopamine receptor antagonist

Targets:
* DRD1
* DRD2

Pathways of the targets:
* Neuroactive ligand-receptor interaction (hsa04080)
* Dopaminergic synapse (hsa04728)

Interactions:
* Drug interaction

Class:
* Neuropsychiatric agent
* DG01478  Dopamine antagonist

Name of this drug: Chlorprothixene hydrochloride (JAN)
KEGG drug D02162

Classification:
* Anatomical Therapeutic Chemical (ATC) classification > N NERVOUS SYSTEM > N05 PSYCHOLEPTICS > N05A ANTIPSYCHOTICS > N05AF Thioxanthene derivatives > N05AF03 Chlorprothixene
* Drug groups > Neuropsychiatric agent > DG01478  Dopamine antagonist > DG00894  Chlorprothixene
* Target-based classification of drugs > G Protein-coupled receptors > Rhodopsin family > Dopamine > DRD1
* Target-based classification of drugs > G Protein-coupled receptors > Rhodopsin family > Dopamine > DRD2

Comment:
* Thioxanthene derivative
* ATC code: N05AF03
* Chemical structure group: DG00894

Cross-references:
* CAS: 6469-93-8
* PubChem: 7849223
* LigandBox: D02162
* NIKKAJI: J369.038E
